MKKS (Homo sapiens): relations recorded in Comparative Toxicogenomics Database
This database curates links between chemicals and genes. Its gene-to-gene pairs are inferred by rule, often only because both genes are linked to the same chemical, so the cited papers may not show a direct effect.

MKKS has its state changed by AQP7 [PMID 11972053, 32406909]; AQP9 [PMID 11972053, 19341753, 32406909]; AS3MT [PMID 28537708, 32406909]; CTSL [PMID 23968587, 32406909]; GSTO1 [PMID 16930657, 32406909]; PNP [PMID 12928150, 19248796, 32406909]; SLCO1B1 [PMID 16479312, 32406909].
MKKS is affected by 2-methylcholine [PMID 21179406]; 2-palmitoylglycerol [PMID 37199045]; 4,4'-sulfonyldiphenol [PMID 34186270]; CGP 52608 [PMID 28238834]; Resveratrol [PMID 23557933]; Zinc deficiency [PMID 18593933]; aflatoxin B1 [PMID 27153756]; arsenite(3-) [PMID 32406909]; benzo[a]pyrene [PMID 27901495]; butan-1-ol [PMID 29432896]; copper(II) sulfate [PMID 19549813]; crocidolite asbestos [PMID 25351596, 29523930]; dicrotophos [PMID 28302478]; leflunomide [PMID 28988120]; nickel atom [PMID 23195993]; nickel sulfate [PMID 22714537]; perfluorooctanoic acid [PMID 26879310]; silicon dioxide [PMID 25351596]; sodium arsenite [PMID 22714537]; tert-butyl hydroperoxide [PMID 15336504]; urethane [PMID 28818685]; valproic acid [PMID 23179753, 25192806, 25979313]; vorinostat [PMID 27188386].
MKKS is in a complex with G3BP1; RORA.